Type: protein
Organism: Homo sapiens

Curated causal relations that act on it:
- glutamic acid (small molecule) up-regulates the activity of [this protein] by chemical activation.
  Evidence (PMID 27586965; Homo sapiens): Glutamate is the major excitatory neurotransmitter in the mammalian central nervous system (CNS) and exerts its biological activity through a variety of receptors. Glutamate receptors (GluRs) are divided into two major classes on the basis of the mechanism by which they relay their signal: the ionotropic glutamate receptors (iGluRs), which are ligand-gated cation channels, and the metabotropic glutamate receptors (mGluRs) that are G protein-coupled receptors

Regulated entity: GRID1
Identifier: Q9ULK0
Protein name: Glutamate receptor ionotropic, delta-1